Text mining of the figure suggests these Homo sapiens genes: ATG13, ULK1, RB1CC1

Caption: Activated AMPK acutely triggers the destruction of existing defective mitochondria via ULK1-dependent mitophagy and simultaneously triggers the biogenesis of new mitochondria via effects on PGC-1a dependent transcription. These dual processes controlled by AMPK have the net effect of replacing existing defective mitochondria with new functional mitochondria. This two-pronged control of mitochondria homeostasis by AMPK will have a number of physiological and pathological conditions where it plays a critical role, and a few are illustrated here.
Paper: The AMP-activated protein kinase (AMPK) signaling pathway coordinates cell growth, autophagy, & metabolism. Maria M. Mihaylova, et al. Nat Cell Biol. ;13(9):1016-1023. PMC3249400, F3
Pathway figure: The AMP-activated protein kinase (AMPK) signaling pathway coordinates cell growth, autophagy, & metabolism
